# Glycerol-3-phosphate dehydrogenase [NAD+], cytoplasmic (gene GPD1, UniProt Q5EA88, BMDBP00931) (part 23 of 47)

Organism: Bos taurus

## Pathways
De Novo Triacylglycerol Biosynthesis TG(16:0/18:1(9Z)/22:5(7Z,10Z,13Z,16Z,19Z)) (SMP0073987); De Novo Triacylglycerol Biosynthesis TG(16:0/18:1(9Z)/22:6(4Z,7Z,10Z,13Z,16Z,19Z)) (SMP0073988); De Novo Triacylglycerol Biosynthesis TG(16:0/18:1(9Z)/24:0) (SMP0073989); De Novo Triacylglycerol Biosynthesis TG(16:0/18:1(9Z)/24:1(15Z)) (SMP0073990); De Novo Triacylglycerol Biosynthesis TG(16:0/18:2(9Z,12Z)/18:2(9Z,12Z)) (SMP0073991); De Novo Triacylglycerol Biosynthesis TG(16:0/18:2(9Z,12Z)/18:3(6Z,9Z,12Z)) (SMP0073992); De Novo Triacylglycerol Biosynthesis TG(16:0/18:2(9Z,12Z)/18:3(9Z,12Z,15Z)) (SMP0073993); De Novo Triacylglycerol Biosynthesis TG(16:0/18:2(9Z,12Z)/18:4(6Z,9Z,12Z,15Z)) (SMP0073994); De Novo Triacylglycerol Biosynthesis TG(16:0/18:2(9Z,12Z)/20:0) (SMP0073995); De Novo Triacylglycerol Biosynthesis TG(16:0/18:2(9Z,12Z)/20:1(11Z)) (SMP0073996); De Novo Triacylglycerol Biosynthesis TG(16:0/18:2(9Z,12Z)/20:2(11Z,14Z)) (SMP0073997); De Novo Triacylglycerol Biosynthesis TG(16:0/18:2(9Z,12Z)/20:3(5Z,8Z,11Z)) (SMP0073998); De Novo Triacylglycerol Biosynthesis TG(16:0/18:2(9Z,12Z)/20:3(8Z,11Z,14Z)) (SMP0073999); De Novo Triacylglycerol Biosynthesis TG(16:0/18:2(9Z,12Z)/20:4(5Z,8Z,11Z,14Z)) (SMP0074000); De Novo Triacylglycerol Biosynthesis TG(16:0/18:2(9Z,12Z)/20:4(8Z,11Z,14Z,17Z)) (SMP0074001); De Novo Triacylglycerol Biosynthesis TG(16:0/18:2(9Z,12Z)/20:5(5Z,8Z,11Z,14Z,17Z)) (SMP0074002); De Novo Triacylglycerol Biosynthesis TG(16:0/18:2(9Z,12Z)/22:0) (SMP0074003); De Novo Triacylglycerol Biosynthesis TG(16:0/18:2(9Z,12Z)/22:1(13Z)) (SMP0074004); De Novo Triacylglycerol Biosynthesis TG(16:0/18:2(9Z,12Z)/22:2(13Z,16Z)) (SMP0074005); De Novo Triacylglycerol Biosynthesis TG(16:0/18:2(9Z,12Z)/22:4(7Z,10Z,13Z,16Z)) (SMP0074006); De Novo Triacylglycerol Biosynthesis TG(16:0/18:2(9Z,12Z)/22:5(4Z,7Z,10Z,13Z,16Z)) (SMP0074007); De Novo Triacylglycerol Biosynthesis TG(16:0/18:2(9Z,12Z)/22:5(7Z,10Z,13Z,16Z,19Z)) (SMP0074008); De Novo Triacylglycerol Biosynthesis TG(16:0/18:2(9Z,12Z)/22:6(4Z,7Z,10Z,13Z,16Z,19Z)) (SMP0074009); De Novo Triacylglycerol Biosynthesis TG(16:0/18:2(9Z,12Z)/24:0) (SMP0074010); De Novo Triacylglycerol Biosynthesis TG(16:0/18:2(9Z,12Z)/24:1(15Z)) (SMP0074011); De Novo Triacylglycerol Biosynthesis TG(16:0/18:3(6Z,9Z,12Z)/18:3(6Z,9Z,12Z)) (SMP0074012); De Novo Triacylglycerol Biosynthesis TG(16:0/18:3(6Z,9Z,12Z)/18:3(9Z,12Z,15Z)) (SMP0074013); De Novo Triacylglycerol Biosynthesis TG(16:0/18:3(6Z,9Z,12Z)/18:4(6Z,9Z,12Z,15Z)) (SMP0074014); De Novo Triacylglycerol Biosynthesis TG(16:0/18:3(6Z,9Z,12Z)/20:0) (SMP0074015); De Novo Triacylglycerol Biosynthesis TG(16:0/18:3(6Z,9Z,12Z)/20:1(11Z)) (SMP0074016); De Novo Triacylglycerol Biosynthesis TG(16:0/18:3(6Z,9Z,12Z)/20:2(11Z,14Z)) (SMP0074017); De Novo Triacylglycerol Biosynthesis TG(16:0/18:3(6Z,9Z,12Z)/20:3(5Z,8Z,11Z)) (SMP0074018); De Novo Triacylglycerol Biosynthesis TG(16:0/18:3(6Z,9Z,12Z)/20:3(8Z,11Z,14Z)) (SMP0074019); De Novo Triacylglycerol Biosynthesis TG(16:0/18:3(6Z,9Z,12Z)/20:4(5Z,8Z,11Z,14Z)) (SMP0074020); De Novo Triacylglycerol Biosynthesis TG(16:0/18:3(6Z,9Z,12Z)/20:4(8Z,11Z,14Z,17Z)) (SMP0074021); De Novo Triacylglycerol Biosynthesis TG(16:0/18:3(6Z,9Z,12Z)/20:5(5Z,8Z,11Z,14Z,17Z)) (SMP0074022); De Novo Triacylglycerol Biosynthesis TG(16:0/18:3(6Z,9Z,12Z)/22:0) (SMP0074023); De Novo Triacylglycerol Biosynthesis TG(16:0/18:3(6Z,9Z,12Z)/22:1(13Z)) (SMP0074024); De Novo Triacylglycerol Biosynthesis TG(16:0/18:3(6Z,9Z,12Z)/22:2(13Z,16Z)) (SMP0074025); De Novo Triacylglycerol Biosynthesis TG(16:0/18:3(6Z,9Z,12Z)/22:4(7Z,10Z,13Z,16Z)) (SMP0074026); De Novo Triacylglycerol Biosynthesis TG(16:0/18:3(6Z,9Z,12Z)/22:5(4Z,7Z,10Z,13Z,16Z)) (SMP0074027); De Novo Triacylglycerol Biosynthesis TG(16:0/18:3(6Z,9Z,12Z)/22:5(7Z,10Z,13Z,16Z,19Z)) (SMP0074028); De Novo Triacylglycerol Biosynthesis TG(16:0/18:3(6Z,9Z,12Z)/22:6(4Z,7Z,10Z,13Z,16Z,19Z)) (SMP0074029); De Novo Triacylglycerol Biosynthesis TG(16:0/18:3(6Z,9Z,12Z)/24:0) (SMP0074030); De Novo Triacylglycerol Biosynthesis TG(16:0/18:3(6Z,9Z,12Z)/24:1(15Z)) (SMP0074031); De Novo Triacylglycerol Biosynthesis TG(16:0/18:3(9Z,12Z,15Z)/18:3(9Z,12Z,15Z)) (SMP0074032); De Novo Triacylglycerol Biosynthesis TG(16:0/18:3(9Z,12Z,15Z)/18:4(6Z,9Z,12Z,15Z)) (SMP0074033); De Novo Triacylglycerol Biosynthesis TG(16:0/18:3(9Z,12Z,15Z)/20:0) (SMP0074034); De Novo Triacylglycerol Biosynthesis TG(16:0/18:3(9Z,12Z,15Z)/20:1(11Z)) (SMP0074035); De Novo Triacylglycerol Biosynthesis TG(16:0/18:3(9Z,12Z,15Z)/20:2(11Z,14Z)) (SMP0074036); De Novo Triacylglycerol Biosynthesis TG(16:0/18:3(9Z,12Z,15Z)/20:3(5Z,8Z,11Z)) (SMP0074037); De Novo Triacylglycerol Biosynthesis TG(16:0/18:3(9Z,12Z,15Z)/20:3(8Z,11Z,14Z)) (SMP0074038); De Novo Triacylglycerol Biosynthesis TG(16:0/18:3(9Z,12Z,15Z)/20:4(5Z,8Z,11Z,14Z)) (SMP0074039); De Novo Triacylglycerol Biosynthesis TG(16:0/18:3(9Z,12Z,15Z)/20:4(8Z,11Z,14Z,17Z)) (SMP0074040); De Novo Triacylglycerol Biosynthesis TG(16:0/18:3(9Z,12Z,15Z)/20:5(5Z,8Z,11Z,14Z,17Z)) (SMP0074041); De Novo Triacylglycerol Biosynthesis TG(16:0/18:3(9Z,12Z,15Z)/22:0) (SMP0074042); De Novo Triacylglycerol Biosynthesis TG(16:0/18:3(9Z,12Z,15Z)/22:1(13Z)) (SMP0074043); De Novo Triacylglycerol Biosynthesis TG(16:0/18:3(9Z,12Z,15Z)/22:2(13Z,16Z)) (SMP0074044); De Novo Triacylglycerol Biosynthesis TG(16:0/18:3(9Z,12Z,15Z)/22:4(7Z,10Z,13Z,16Z)) (SMP0074045); De Novo Triacylglycerol Biosynthesis TG(16:0/18:3(9Z,12Z,15Z)/22:5(4Z,7Z,10Z,13Z,16Z)) (SMP0074046); De Novo Triacylglycerol Biosynthesis TG(16:0/18:3(9Z,12Z,15Z)/22:5(7Z,10Z,13Z,16Z,19Z)) (SMP0074047); De Novo Triacylglycerol Biosynthesis TG(16:0/18:3(9Z,12Z,15Z)/22:6(4Z,7Z,10Z,13Z,16Z,19Z)) (SMP0074048); De Novo Triacylglycerol Biosynthesis TG(16:0/18:3(9Z,12Z,15Z)/24:0) (SMP0074049); De Novo Triacylglycerol Biosynthesis TG(16:0/18:3(9Z,12Z,15Z)/24:1(15Z)) (SMP0074050); De Novo Triacylglycerol Biosynthesis TG(16:0/18:4(6Z,9Z,12Z,15Z)/18:4(6Z,9Z,12Z,15Z)) (SMP0074051); De Novo Triacylglycerol Biosynthesis TG(16:0/18:4(6Z,9Z,12Z,15Z)/20:0) (SMP0074052); De Novo Triacylglycerol Biosynthesis TG(16:0/18:4(6Z,9Z,12Z,15Z)/20:1(11Z)) (SMP0074053); De Novo Triacylglycerol Biosynthesis TG(16:0/18:4(6Z,9Z,12Z,15Z)/20:2(11Z,14Z)) (SMP0074054); De Novo Triacylglycerol Biosynthesis TG(16:0/18:4(6Z,9Z,12Z,15Z)/20:3(5Z,8Z,11Z)) (SMP0074055); De Novo Triacylglycerol Biosynthesis TG(16:0/18:4(6Z,9Z,12Z,15Z)/20:3(8Z,11Z,14Z)) (SMP0074056); De Novo Triacylglycerol Biosynthesis TG(16:0/18:4(6Z,9Z,12Z,15Z)/20:4(5Z,8Z,11Z,14Z)) (SMP0074057); De Novo Triacylglycerol Biosynthesis TG(16:0/18:4(6Z,9Z,12Z,15Z)/20:4(8Z,11Z,14Z,17Z)) (SMP0074058); De Novo Triacylglycerol Biosynthesis TG(16:0/18:4(6Z,9Z,12Z,15Z)/20:5(5Z,8Z,11Z,14Z,17Z)) (SMP0074059); De Novo Triacylglycerol Biosynthesis TG(16:0/18:4(6Z,9Z,12Z,15Z)/22:0) (SMP0074060); De Novo Triacylglycerol Biosynthesis TG(16:0/18:4(6Z,9Z,12Z,15Z)/22:1(13Z)) (SMP0074061); De Novo Triacylglycerol Biosynthesis TG(16:0/18:4(6Z,9Z,12Z,15Z)/22:2(13Z,16Z)) (SMP0074062); De Novo Triacylglycerol Biosynthesis TG(16:0/18:4(6Z,9Z,12Z,15Z)/22:4(7Z,10Z,13Z,16Z)) (SMP0074063); De Novo Triacylglycerol Biosynthesis TG(16:0/18:4(6Z,9Z,12Z,15Z)/22:5(4Z,7Z,10Z,13Z,16Z)) (SMP0074064); De Novo Triacylglycerol Biosynthesis TG(16:0/18:4(6Z,9Z,12Z,15Z)/22:5(7Z,10Z,13Z,16Z,19Z)) (SMP0074065); De Novo Triacylglycerol Biosynthesis TG(16:0/18:4(6Z,9Z,12Z,15Z)/22:6(4Z,7Z,10Z,13Z,16Z,19Z)) (SMP0074066); De Novo Triacylglycerol Biosynthesis TG(16:0/18:4(6Z,9Z,12Z,15Z)/24:0) (SMP0074067); De Novo Triacylglycerol Biosynthesis TG(16:0/18:4(6Z,9Z,12Z,15Z)/24:1(15Z)) (SMP0074068); De Novo Triacylglycerol Biosynthesis TG(16:0/20:0/20:0) (SMP0074069); De Novo Triacylglycerol Biosynthesis TG(16:0/20:0/20:1(11Z)) (SMP0074070); De Novo Triacylglycerol Biosynthesis TG(16:0/20:0/20:2(11Z,14Z)) (SMP0074071); De Novo Triacylglycerol Biosynthesis TG(16:0/20:0/20:3(5Z,8Z,11Z)) (SMP0074072); De Novo Triacylglycerol Biosynthesis TG(16:0/20:0/20:3(8Z,11Z,14Z)) (SMP0074073); De Novo Triacylglycerol Biosynthesis TG(16:0/20:0/20:4(5Z,8Z,11Z,14Z)) (SMP0074074); De Novo Triacylglycerol Biosynthesis TG(16:0/20:0/20:4(8Z,11Z,14Z,17Z)) (SMP0074075); De Novo Triacylglycerol Biosynthesis TG(16:0/20:0/20:5(5Z,8Z,11Z,14Z,17Z)) (SMP0074076); De Novo Triacylglycerol Biosynthesis TG(16:0/20:0/22:0) (SMP0074077); De Novo Triacylglycerol Biosynthesis TG(16:0/20:0/22:1(13Z)) (SMP0074078); De Novo Triacylglycerol Biosynthesis TG(16:0/20:0/22:2(13Z,16Z)) (SMP0074079); De Novo Triacylglycerol Biosynthesis TG(16:0/20:0/22:4(7Z,10Z,13Z,16Z)) (SMP0074080); De Novo Triacylglycerol Biosynthesis TG(16:0/20:0/22:5(4Z,7Z,10Z,13Z,16Z)) (SMP0074081); De Novo Triacylglycerol Biosynthesis TG(16:0/20:0/22:5(7Z,10Z,13Z,16Z,19Z)) (SMP0074082); De Novo Triacylglycerol Biosynthesis TG(16:0/20:0/22:6(4Z,7Z,10Z,13Z,16Z,19Z)) (SMP0074083); De Novo Triacylglycerol Biosynthesis TG(16:0/20:0/24:0) (SMP0074084); De Novo Triacylglycerol Biosynthesis TG(16:0/20:0/24:1(15Z)) (SMP0074085); De Novo Triacylglycerol Biosynthesis TG(16:0/20:1(11Z)/20:1(11Z)) (SMP0074086); De Novo Triacylglycerol Biosynthesis TG(16:0/20:1(11Z)/20:2(11Z,14Z)) (SMP0074087); De Novo Triacylglycerol Biosynthesis TG(16:0/20:1(11Z)/20:3(5Z,8Z,11Z)) (SMP0074088); De Novo Triacylglycerol Biosynthesis TG(16:0/20:1(11Z)/20:3(8Z,11Z,14Z)) (SMP0074089); De Novo Triacylglycerol Biosynthesis TG(16:0/20:1(11Z)/20:4(5Z,8Z,11Z,14Z)) (SMP0074090); De Novo Triacylglycerol Biosynthesis TG(16:0/20:1(11Z)/20:4(8Z,11Z,14Z,17Z)) (SMP0074091); De Novo Triacylglycerol Biosynthesis TG(16:0/20:1(11Z)/20:5(5Z,8Z,11Z,14Z,17Z)) (SMP0074092); De Novo Triacylglycerol Biosynthesis TG(16:0/20:1(11Z)/22:0) (SMP0074093); De Novo Triacylglycerol Biosynthesis TG(16:0/20:1(11Z)/22:1(13Z)) (SMP0074094); De Novo Triacylglycerol Biosynthesis TG(16:0/20:1(11Z)/22:2(13Z,16Z)) (SMP0074095); De Novo Triacylglycerol Biosynthesis TG(16:0/20:1(11Z)/22:4(7Z,10Z,13Z,16Z)) (SMP0074096); De Novo Triacylglycerol Biosynthesis TG(16:0/20:1(11Z)/22:5(4Z,7Z,10Z,13Z,16Z)) (SMP0074097); De Novo Triacylglycerol Biosynthesis TG(16:0/20:1(11Z)/22:5(7Z,10Z,13Z,16Z,19Z)) (SMP0074098); De Novo Triacylglycerol Biosynthesis TG(16:0/20:1(11Z)/22:6(4Z,7Z,10Z,13Z,16Z,19Z)) (SMP0074099); De Novo Triacylglycerol Biosynthesis TG(16:0/20:1(11Z)/24:0) (SMP0074100); De Novo Triacylglycerol Biosynthesis TG(16:0/20:1(11Z)/24:1(15Z)) (SMP0074101); De Novo Triacylglycerol Biosynthesis TG(16:0/20:2(11Z,14Z)/20:2(11Z,14Z)) (SMP0074102); De Novo Triacylglycerol Biosynthesis TG(16:0/20:2(11Z,14Z)/20:3(5Z,8Z,11Z)) (SMP0074103); De Novo Triacylglycerol Biosynthesis TG(16:0/20:2(11Z,14Z)/20:3(8Z,11Z,14Z)) (SMP0074104); De Novo Triacylglycerol Biosynthesis TG(16:0/20:2(11Z,14Z)/20:4(5Z,8Z,11Z,14Z)) (SMP0074105); De Novo Triacylglycerol Biosynthesis TG(16:0/20:2(11Z,14Z)/20:4(8Z,11Z,14Z,17Z)) (SMP0074106); De Novo Triacylglycerol Biosynthesis TG(16:0/20:2(11Z,14Z)/20:5(5Z,8Z,11Z,14Z,17Z)) (SMP0074107); De Novo Triacylglycerol Biosynthesis TG(16:0/20:2(11Z,14Z)/22:0) (SMP0074108); De Novo Triacylglycerol Biosynthesis TG(16:0/20:2(11Z,14Z)/22:1(13Z)) (SMP0074109); De Novo Triacylglycerol Biosynthesis TG(16:0/20:2(11Z,14Z)/22:2(13Z,16Z)) (SMP0074110); De Novo Triacylglycerol Biosynthesis TG(16:0/20:2(11Z,14Z)/22:4(7Z,10Z,13Z,16Z)) (SMP0074111); De Novo Triacylglycerol Biosynthesis TG(16:0/20:2(11Z,14Z)/22:5(4Z,7Z,10Z,13Z,16Z)) (SMP0074112); De Novo Triacylglycerol Biosynthesis TG(16:0/20:2(11Z,14Z)/22:5(7Z,10Z,13Z,16Z,19Z)) (SMP0074113); De Novo Triacylglycerol Biosynthesis TG(16:0/20:2(11Z,14Z)/22:6(4Z,7Z,10Z,13Z,16Z,19Z)) (SMP0074114); De Novo Triacylglycerol Biosynthesis TG(16:0/20:2(11Z,14Z)/24:0) (SMP0074115); De Novo Triacylglycerol Biosynthesis TG(16:0/20:2(11Z,14Z)/24:1(15Z)) (SMP0074116); De Novo Triacylglycerol Biosynthesis TG(16:0/20:3(5Z,8Z,11Z)/20:3(5Z,8Z,11Z)) (SMP0074117); De Novo Triacylglycerol Biosynthesis TG(16:0/20:3(5Z,8Z,11Z)/20:3(8Z,11Z,14Z)) (SMP0074118); De Novo Triacylglycerol Biosynthesis TG(16:0/20:3(5Z,8Z,11Z)/20:4(5Z,8Z,11Z,14Z)) (SMP0074119); De Novo Triacylglycerol Biosynthesis TG(16:0/20:3(5Z,8Z,11Z)/20:4(8Z,11Z,14Z,17Z)) (SMP0074120); De Novo Triacylglycerol Biosynthesis TG(16:0/20:3(5Z,8Z,11Z)/20:5(5Z,8Z,11Z,14Z,17Z)) (SMP0074121); De Novo Triacylglycerol Biosynthesis TG(16:0/20:3(5Z,8Z,11Z)/22:0) (SMP0074122); De Novo Triacylglycerol Biosynthesis TG(16:0/20:3(5Z,8Z,11Z)/22:1(13Z)) (SMP0074123); De Novo Triacylglycerol Biosynthesis TG(16:0/20:3(5Z,8Z,11Z)/22:2(13Z,16Z)) (SMP0074124); De Novo Triacylglycerol Biosynthesis TG(16:0/20:3(5Z,8Z,11Z)/22:4(7Z,10Z,13Z,16Z)) (SMP0074125); De Novo Triacylglycerol Biosynthesis TG(16:0/20:3(5Z,8Z,11Z)/22:5(4Z,7Z,10Z,13Z,16Z)) (SMP0074126); De Novo Triacylglycerol Biosynthesis TG(16:0/20:3(5Z,8Z,11Z)/22:5(7Z,10Z,13Z,16Z,19Z)) (SMP0074127); De Novo Triacylglycerol Biosynthesis TG(16:0/20:3(5Z,8Z,11Z)/22:6(4Z,7Z,10Z,13Z,16Z,19Z)) (SMP0074128); De Novo Triacylglycerol Biosynthesis TG(16:0/20:3(5Z,8Z,11Z)/24:0) (SMP0074129); De Novo Triacylglycerol Biosynthesis TG(16:0/20:3(5Z,8Z,11Z)/24:1(15Z)) (SMP0074130); De Novo Triacylglycerol Biosynthesis TG(16:0/20:3(8Z,11Z,14Z)/20:3(8Z,11Z,14Z)) (SMP0074131); De Novo Triacylglycerol Biosynthesis TG(16:0/20:3(8Z,11Z,14Z)/20:4(5Z,8Z,11Z,14Z)) (SMP0074132); De Novo Triacylglycerol Biosynthesis TG(16:0/20:3(8Z,11Z,14Z)/20:4(8Z,11Z,14Z,17Z)) (SMP0074133); De Novo Triacylglycerol Biosynthesis TG(16:0/20:3(8Z,11Z,14Z)/20:5(5Z,8Z,11Z,14Z,17Z)) (SMP0074134); De Novo Triacylglycerol Biosynthesis TG(16:0/20:3(8Z,11Z,14Z)/22:0) (SMP0074135); De Novo Triacylglycerol Biosynthesis TG(16:0/20:3(8Z,11Z,14Z)/22:1(13Z)) (SMP0074136); De Novo Triacylglycerol Biosynthesis TG(16:0/20:3(8Z,11Z,14Z)/22:2(13Z,16Z)) (SMP0074137); De Novo Triacylglycerol Biosynthesis TG(16:0/20:3(8Z,11Z,14Z)/22:4(7Z,10Z,13Z,16Z)) (SMP0074138); De Novo Triacylglycerol Biosynthesis TG(16:0/20:3(8Z,11Z,14Z)/22:5(4Z,7Z,10Z,13Z,16Z)) (SMP0074139); De Novo Triacylglycerol Biosynthesis TG(16:0/20:3(8Z,11Z,14Z)/22:5(7Z,10Z,13Z,16Z,19Z)) (SMP0074140); De Novo Triacylglycerol Biosynthesis TG(16:0/20:3(8Z,11Z,14Z)/22:6(4Z,7Z,10Z,13Z,16Z,19Z)) (SMP0074141); De Novo Triacylglycerol Biosynthesis TG(16:0/20:3(8Z,11Z,14Z)/24:0) (SMP0074142); De Novo Triacylglycerol Biosynthesis TG(16:0/20:3(8Z,11Z,14Z)/24:1(15Z)) (SMP0074143); De Novo Triacylglycerol Biosynthesis TG(16:0/20:4(5Z,8Z,11Z,14Z)/20:4(5Z,8Z,11Z,14Z)) (SMP0074144); De Novo Triacylglycerol Biosynthesis TG(16:0/20:4(5Z,8Z,11Z,14Z)/20:4(8Z,11Z,14Z,17Z)) (SMP0074145); De Novo Triacylglycerol Biosynthesis TG(16:0/20:4(5Z,8Z,11Z,14Z)/20:5(5Z,8Z,11Z,14Z,17Z)) (SMP0074146); De Novo Triacylglycerol Biosynthesis TG(16:0/20:4(5Z,8Z,11Z,14Z)/22:0) (SMP0074147); De Novo Triacylglycerol Biosynthesis TG(16:0/20:4(5Z,8Z,11Z,14Z)/22:1(13Z)) (SMP0074148); De Novo Triacylglycerol Biosynthesis TG(16:0/20:4(5Z,8Z,11Z,14Z)/22:2(13Z,16Z)) (SMP0074149); De Novo Triacylglycerol Biosynthesis TG(16:0/20:4(5Z,8Z,11Z,14Z)/22:4(7Z,10Z,13Z,16Z)) (SMP0074150); De Novo Triacylglycerol Biosynthesis TG(16:0/20:4(5Z,8Z,11Z,14Z)/22:5(4Z,7Z,10Z,13Z,16Z)) (SMP0074151); De Novo Triacylglycerol Biosynthesis TG(16:0/20:4(5Z,8Z,11Z,14Z)/22:5(7Z,10Z,13Z,16Z,19Z)) (SMP0074152); De Novo Triacylglycerol Biosynthesis TG(16:0/20:4(5Z,8Z,11Z,14Z)/22:6(4Z,7Z,10Z,13Z,16Z,19Z)) (SMP0074153); De Novo Triacylglycerol Biosynthesis TG(16:0/20:4(5Z,8Z,11Z,14Z)/24:0) (SMP0074154); De Novo Triacylglycerol Biosynthesis TG(16:0/20:4(5Z,8Z,11Z,14Z)/24:1(15Z)) (SMP0074155); De Novo Triacylglycerol Biosynthesis TG(16:0/20:4(8Z,11Z,14Z,17Z)/20:4(8Z,11Z,14Z,17Z)) (SMP0074156); De Novo Triacylglycerol Biosynthesis TG(16:0/20:4(8Z,11Z,14Z,17Z)/20:5(5Z,8Z,11Z,14Z,17Z)) (SMP0074157); De Novo Triacylglycerol Biosynthesis TG(16:0/20:4(8Z,11Z,14Z,17Z)/22:0) (SMP0074158); De Novo Triacylglycerol Biosynthesis TG(16:0/20:4(8Z,11Z,14Z,17Z)/22:1(13Z)) (SMP0074159); De Novo Triacylglycerol Biosynthesis TG(16:0/20:4(8Z,11Z,14Z,17Z)/22:2(13Z,16Z)) (SMP0074160); De Novo Triacylglycerol Biosynthesis TG(16:0/20:4(8Z,11Z,14Z,17Z)/22:4(7Z,10Z,13Z,16Z)) (SMP0074161); De Novo Triacylglycerol Biosynthesis TG(16:0/20:4(8Z,11Z,14Z,17Z)/22:5(4Z,7Z,10Z,13Z,16Z)) (SMP0074162); De Novo Triacylglycerol Biosynthesis TG(16:0/20:4(8Z,11Z,14Z,17Z)/22:5(7Z,10Z,13Z,16Z,19Z)) (SMP0074163); De Novo Triacylglycerol Biosynthesis TG(16:0/20:4(8Z,11Z,14Z,17Z)/22:6(4Z,7Z,10Z,13Z,16Z,19Z)) (SMP0074164); De Novo Triacylglycerol Biosynthesis TG(16:0/20:4(8Z,11Z,14Z,17Z)/24:0) (SMP0074165); De Novo Triacylglycerol Biosynthesis TG(16:0/20:4(8Z,11Z,14Z,17Z)/24:1(15Z)) (SMP0074166); De Novo Triacylglycerol Biosynthesis TG(16:0/20:5(5Z,8Z,11Z,14Z,17Z)/20:5(5Z,8Z,11Z,14Z,17Z)) (SMP0074167); De Novo Triacylglycerol Biosynthesis TG(16:0/20:5(5Z,8Z,11Z,14Z,17Z)/22:0) (SMP0074168); De Novo Triacylglycerol Biosynthesis TG(16:0/20:5(5Z,8Z,11Z,14Z,17Z)/22:1(13Z)) (SMP0074169); De Novo Triacylglycerol Biosynthesis TG(16:0/20:5(5Z,8Z,11Z,14Z,17Z)/22:2(13Z,16Z)) (SMP0074170); De Novo Triacylglycerol Biosynthesis TG(16:0/20:5(5Z,8Z,11Z,14Z,17Z)/22:4(7Z,10Z,13Z,16Z)) (SMP0074171); De Novo Triacylglycerol Biosynthesis TG(16:0/20:5(5Z,8Z,11Z,14Z,17Z)/22:5(4Z,7Z,10Z,13Z,16Z)) (SMP0074172); De Novo Triacylglycerol Biosynthesis TG(16:0/20:5(5Z,8Z,11Z,14Z,17Z)/22:5(7Z,10Z,13Z,16Z,19Z)) (SMP0074173); De Novo Triacylglycerol Biosynthesis TG(16:0/20:5(5Z,8Z,11Z,14Z,17Z)/22:6(4Z,7Z,10Z,13Z,16Z,19Z)) (SMP0074174); De Novo Triacylglycerol Biosynthesis TG(16:0/20:5(5Z,8Z,11Z,14Z,17Z)/24:0) (SMP0074175); De Novo Triacylglycerol Biosynthesis TG(16:0/20:5(5Z,8Z,11Z,14Z,17Z)/24:1(15Z)) (SMP0074176); De Novo Triacylglycerol Biosynthesis TG(16:0/22:0/22:0) (SMP0074177); De Novo Triacylglycerol Biosynthesis TG(16:0/22:0/22:1(13Z)) (SMP0074178); De Novo Triacylglycerol Biosynthesis TG(16:0/22:0/22:2(13Z,16Z)) (SMP0074179); De Novo Triacylglycerol Biosynthesis TG(16:0/22:0/22:4(7Z,10Z,13Z,16Z)) (SMP0074180); De Novo Triacylglycerol Biosynthesis TG(16:0/22:0/22:5(4Z,7Z,10Z,13Z,16Z)) (SMP0074181); De Novo Triacylglycerol Biosynthesis TG(16:0/22:0/22:5(7Z,10Z,13Z,16Z,19Z)) (SMP0074182); De Novo Triacylglycerol Biosynthesis TG(16:0/22:0/22:6(4Z,7Z,10Z,13Z,16Z,19Z)) (SMP0074183); De Novo Triacylglycerol Biosynthesis TG(16:0/22:0/24:0) (SMP0074184); De Novo Triacylglycerol Biosynthesis TG(16:0/22:0/24:1(15Z)) (SMP0074185); De Novo Triacylglycerol Biosynthesis TG(16:0/22:1(13Z)/22:1(13Z)) (SMP0074186); De Novo Triacylglycerol Biosynthesis TG(16:0/22:1(13Z)/22:2(13Z,16Z)) (SMP0074187); De Novo Triacylglycerol Biosynthesis TG(16:0/22:1(13Z)/22:4(7Z,10Z,13Z,16Z)) (SMP0074188); De Novo Triacylglycerol Biosynthesis TG(16:0/22:1(13Z)/22:5(4Z,7Z,10Z,13Z,16Z)) (SMP0074189); De Novo Triacylglycerol Biosynthesis TG(16:0/22:1(13Z)/22:5(7Z,10Z,13Z,16Z,19Z)) (SMP0074190); De Novo Triacylglycerol Biosynthesis TG(16:0/22:1(13Z)/22:6(4Z,7Z,10Z,13Z,16Z,19Z)) (SMP0074191); De Novo Triacylglycerol Biosynthesis TG(16:0/22:1(13Z)/24:0) (SMP0074192); De Novo Triacylglycerol Biosynthesis TG(16:0/22:1(13Z)/24:1(15Z)) (SMP0074193); De Novo Triacylglycerol Biosynthesis TG(16:0/22:2(13Z,16Z)/22:2(13Z,16Z)) (SMP0074194); De Novo Triacylglycerol Biosynthesis TG(16:0/22:2(13Z,16Z)/22:4(7Z,10Z,13Z,16Z)) (SMP0074195); De Novo Triacylglycerol Biosynthesis TG(16:0/22:2(13Z,16Z)/22:5(4Z,7Z,10Z,13Z,16Z)) (SMP0074196); De Novo Triacylglycerol Biosynthesis TG(16:0/22:2(13Z,16Z)/22:5(7Z,10Z,13Z,16Z,19Z)) (SMP0074197); De Novo Triacylglycerol Biosynthesis TG(16:0/22:2(13Z,16Z)/22:6(4Z,7Z,10Z,13Z,16Z,19Z)) (SMP0074198); De Novo Triacylglycerol Biosynthesis TG(16:0/22:2(13Z,16Z)/24:0) (SMP0074199); De Novo Triacylglycerol Biosynthesis TG(16:0/22:2(13Z,16Z)/24:1(15Z)) (SMP0074200); De Novo Triacylglycerol Biosynthesis TG(16:0/22:4(7Z,10Z,13Z,16Z)/22:4(7Z,10Z,13Z,16Z)) (SMP0074201); De Novo Triacylglycerol Biosynthesis TG(16:0/22:4(7Z,10Z,13Z,16Z)/22:5(4Z,7Z,10Z,13Z,16Z)) (SMP0074202); De Novo Triacylglycerol Biosynthesis TG(16:0/22:4(7Z,10Z,13Z,16Z)/22:5(7Z,10Z,13Z,16Z,19Z)) (SMP0074203); De Novo Triacylglycerol Biosynthesis TG(16:0/22:4(7Z,10Z,13Z,16Z)/22:6(4Z,7Z,10Z,13Z,16Z,19Z)) (SMP0074204); De Novo Triacylglycerol Biosynthesis TG(16:0/22:4(7Z,10Z,13Z,16Z)/24:0) (SMP0074205); De Novo Triacylglycerol Biosynthesis TG(16:0/22:4(7Z,10Z,13Z,16Z)/24:1(15Z)) (SMP0074206); De Novo Triacylglycerol Biosynthesis TG(16:0/22:5(4Z,7Z,10Z,13Z,16Z)/22:5(4Z,7Z,10Z,13Z,16Z)) (SMP0074207); De Novo Triacylglycerol Biosynthesis TG(16:0/22:5(4Z,7Z,10Z,13Z,16Z)/22:5(7Z,10Z,13Z,16Z,19Z)) (SMP0074208); De Novo Triacylglycerol Biosynthesis TG(16:0/22:5(4Z,7Z,10Z,13Z,16Z)/22:6(4Z,7Z,10Z,13Z,16Z,19Z)) (SMP0074209); De Novo Triacylglycerol Biosynthesis TG(16:0/22:5(4Z,7Z,10Z,13Z,16Z)/24:0) (SMP0074210); De Novo Triacylglycerol Biosynthesis TG(16:0/22:5(4Z,7Z,10Z,13Z,16Z)/24:1(15Z)) (SMP0074211); De Novo Triacylglycerol Biosynthesis TG(16:0/22:5(7Z,10Z,13Z,16Z,19Z)/22:5(7Z,10Z,13Z,16Z,19Z)) (SMP0074212); De Novo Triacylglycerol Biosynthesis TG(16:0/22:5(7Z,10Z,13Z,16Z,19Z)/22:6(4Z,7Z,10Z,13Z,16Z,19Z)) (SMP0074213); De Novo Triacylglycerol Biosynthesis TG(16:0/22:5(7Z,10Z,13Z,16Z,19Z)/24:0) (SMP0074214); De Novo Triacylglycerol Biosynthesis TG(16:0/22:5(7Z,10Z,13Z,16Z,19Z)/24:1(15Z)) (SMP0074215); De Novo Triacylglycerol Biosynthesis TG(16:0/22:6(4Z,7Z,10Z,13Z,16Z,19Z)/22:6(4Z,7Z,10Z,13Z,16Z,19Z)) (SMP0074216); De Novo Triacylglycerol Biosynthesis TG(16:0/22:6(4Z,7Z,10Z,13Z,16Z,19Z)/24:0) (SMP0074217); De Novo Triacylglycerol Biosynthesis TG(16:0/22:6(4Z,7Z,10Z,13Z,16Z,19Z)/24:1(15Z)) (SMP0074218); De Novo Triacylglycerol Biosynthesis TG(16:0/24:0/24:0) (SMP0074219); De Novo Triacylglycerol Biosynthesis TG(16:0/24:0/24:1(15Z)) (SMP0074220); De Novo Triacylglycerol Biosynthesis TG(16:0/24:1(15Z)/24:1(15Z)) (SMP0074221); De Novo Triacylglycerol Biosynthesis TG(16:1(9Z)/16:1(9Z)/16:1(9Z)) (SMP0074222); De Novo Triacylglycerol Biosynthesis TG(16:1(9Z)/16:1(9Z)/18:0) (SMP0074223); De Novo Triacylglycerol Biosynthesis TG(16:1(9Z)/16:1(9Z)/18:1(11Z)) (SMP0074224); De Novo Triacylglycerol Biosynthesis TG(16:1(9Z)/16:1(9Z)/18:1(9Z)) (SMP0074225); De Novo Triacylglycerol Biosynthesis TG(16:1(9Z)/16:1(9Z)/18:2(9Z,12Z)) (SMP0074226)